Compound: 3'-Methoxyisoflavone
KEGG compound C22987

## Properties
* Formula: C16H12O3
* Exact mass: 252.0786
* Mol weight: 252.26

## Reactions
* S-Adenosyl-L-methionine + 3'-Hydroxyisoflavone <=> S-Adenosyl-L-homocysteine + 3'-Methoxyisoflavone (R13427, EC 2.1.1.398)

## Comment
* Generic compound in reaction hierarchy

## Cross-references
* PubChem: 505028093
